An enzyme

Reaction:
* cobalt-precorrin-8 = cobyrinate

Reactions in KEGG:
* Cobalt-precorrin 8 <=> Cobyrinate (R05814)

Substrates:
* cobalt-precorrin-8

Products:
* cobyrinate

Pathways:
* Porphyrin metabolism (map00860)
* Metabolic pathways (map01100)

The enzyme described above: cobalt-precorrin-8 methylmutase
EC 5.4.99.60
Class: Isomerases > Intramolecular transferases > Transferring other groups
Systematic name: precorrin-8 11,12-methylmutase
Also called: cbiC (gene name)

Comment:
* The enzyme, which participates in the anaerobic (early cobalt insertion) adenosylcobalamin biosynthesis pathway, catalyses the conversion of cobalt-precorrin-8 to cobyrinate by methyl rearrangement. The equivalent enzyme in the aerobic pathway is EC 5.4.99.61, precorrin-8X methylmutase.

Orthologs:
* precorrin-8X/cobalt-precorrin-8 methylmutase (cobH-cbiC, K06042)

History:
* EC 5.4.99.60 created 2014

References:
* Roessner CA et al. Expression of 9 Salmonella typhimurium enzymes for cobinamide synthesis. Identification of the 11-methyl and 20-methyl transferases of corrin biosynthesis. FEBS Lett 301:73-8 (1992) PMID:1451790
* Roth JR et al. Characterization of the cobalamin (vitamin B12) biosynthetic genes of Salmonella typhimurium. J Bacteriol 175:3303-16 (1993) PMID:8501034
* Xue Y et al. The crystal structure of putative precorrin isomerase CbiC in cobalamin biosynthesis. J Struct Biol 153:307-11 (2006) PMID:16427313
* Moore SJ et al. Elucidation of the anaerobic pathway for the corrin component of cobalamin (vitamin B12). Proc Natl Acad Sci U S A 110:14906-11 (2013) PMID:23922391
